il34 (ZFIN:ZDB-GENE-050419-150)
Organism: Danio rerio
Type: Gene Ontology causal activity model

Annotated activities:
- il34 acts causally upstream of or within microglia development [mutant phenotype: PMID 30765415]